Ortholog: arabinogalactan oligomer / maltooligosaccharide transport system substrate-binding protein
KEGG ortholog K15770
Symbol: cycB, ganO, mdxE

[Pathways]
ABC transporters (map02010)

[Functional classification]
KEGG Orthology (KO) > Brite Hierarchies > Protein families: signaling and cellular processes > Transporters
Transporters > ABC transporters, prokaryotic type > Saccharide, polyol, and lipid transporters > Arabinogalactan oligomer/maltooligosaccharide transport system

[Genes in model organisms]
Bacillus subtilis subsp. subtilis 168: cycB, mdxE

[Cross-references]
COG: COG2182
TC: 3.A.1.1

[References]
Kamionka A and Dahl MK. Bacillus subtilis contains a cyclodextrin-binding protein which is part of a putative ABC-transporter. FEMS Microbiol Lett 204:55-60 (2001) doi:10.1111/j.1574-6968.2001.tb10862.x
Schonert S et al. Maltose and maltodextrin utilization by Bacillus subtilis. J Bacteriol 188:3911-22 (2006) doi:10.1128/JB.00213-06
Shipkowski S and Brenchley JE. Bioinformatic, genetic, and biochemical evidence that some glycoside hydrolase family 42 beta-galactosidases are arabinogalactan type I oligomer hydrolases. Appl Environ Microbiol 72:7730-8 (2006) doi:10.1128/AEM.01306-06
